microRNA: mmu-miR-1964-3p
Species: Mus musculus
Database: miRTarBase
Content: experimentally tested microRNA to target interactions; genes are those of the organism named

Weak evidence from HITS-CLIP, PMID 21258322 (1):
Igdcc4
